A KEGG ortholog group

Pathways:
Aminoacyl-tRNA biosynthesis (map00970)

Diseases:
MELAS syndrome (H01347)

Functional classification:
KEGG Orthology (KO) > Brite Hierarchies > RNA family > Non-coding RNAs
Non-coding RNAs > Transfer RNA

Name of this ortholog: tRNA Cys
KEGG ortholog K14222
Symbol: tRNA-Cys

Genes in model organisms:
Homo sapiens (human): TRC-GCA11-1, TRC-GCA22-1, TRC-GCA18-1, TRC-GCA2-2, TRC-GCA12-1, TRC-GCA4-1, TRC-GCA3-1, TRC-GCA2-3, TRC-GCA1-1, TRC-GCA16-1, TRC-GCA5-1, TRC-GCA19-1, TRC-GCA6-1, TRC-GCA23-1, TRC-GCA2-1, TRC-GCA9-1, TRC-GCA15-1, TRC-GCA17-1, TRC-GCA10-1, TRC-GCA20-1, TRC-GCA13-1, TRC-GCA8-1, TRC-GCA21-1, TRC-GCA9-3, TRC-GCA9-4, TRC-GCA9-2, TRC-GCA2-4, TRS-AGA5-1, TRC-GCA14-1, TRC-GCA7-1, MT-TC
Mus musculus (house mouse): mt-Tc
Drosophila melanogaster (fruit fly): trnC
Caenorhabditis elegans (nematode): C37A2.t1, F12D9.13, F12D9.t1, F12D9.t6, F32B4.t1, F42D1.t1, F53F8.10, F53F8.t1, K01A12.5, K01A12.t2, K01A12.t4, K01A12.t5, K04A8.t3, R04E5.t5, T28C12.t1, ZC412.t2
Saccharomyces cerevisiae (budding yeast): YNCB0017C, YNCG0030C, YNCP0007C, YNCP0018C, tC(GCA)Q
Arabidopsis thaliana (thale cress): AT1G53410, AT1G63510, AT2G07763, AT2G28730, AT2G39600, AT2G39610, AT3G14855, AT3G52345, AT4G17975, AT5G20852, ATC2, AT5G20856, AT5G20858, AT5G41265, AT5G46595, trnC, trnC(GCA)
Escherichia coli K-12 MG1655: cysT
Bacillus subtilis subsp. subtilis 168: trnD-Cys
Rattus norvegicus (rat): Trnc
Danio rerio (zebrafish): trnac-gca, trnaf-gaa, mt-tc, trnal-uaa, trnas-gcu
Schizosaccharomyces pombe (fission yeast): SPOM_SPATRNACYS.03, SPOM_SPATRNACYS.02, SPOM_SPATRNACYS.01
Oryza sativa japonica (Japanese rice): OrsajCt135, trnC
Mycobacterium tuberculosis H37Rv: cysU
Pseudomonas aeruginosa PAO1: PA2581.1
Synechocystis sp. PCC 6803: trnC-GCA

References:
Komine Y et al. Genomic organization and physical mapping of the transfer RNA genes in Escherichia coli K12. J Mol Biol 212:579-98 (1990) PMID:2184240
Wang F et al. Point mutations in KAL1 and the mitochondrial gene MT-tRNA(cys) synergize to produce Kallmann syndrome phenotype. Sci Rep 5:13050 (2015) doi:10.1038/srep13050
